Organism: not recorded
EC: 4.4.1.5
Copies in the complex: 2

## Function
Catalyzes the conversion of hemimercaptal, formed from methylglyoxal and glutathione, to S-lactoylglutathione.

## Reactions catalysed
S-Lactoylglutathione <=> Glutathione + Pyruvaldehyde

Enzyme or complex: Lactoylglutathione lyase (GLO1, UniProt F1MUW8)